Reaction: (S)-methylmalonyl-CoA (MNXM1107904) + 2 NADPH (MNXM738702) + Hexa-methyl octacosanoate (MNXM7420) = CO2 (MNXM13) + Hepta-methyl triacontanoic acid (C30:0, plus 7 methyl branches) (MNXM4611) + 2 NADP(+) (MNXM5) + CoA (MNXM727276) + H2O (WATER)
Not balanced or not checked.

The same reaction in each source database:
- BiGG: CO2 CO2 + Coenzyme A + H2O H2O + 2 Nicotinamide adenine dinucleotide phosphate + Hepta-methyl triacontanoic acid (C30:0, plus 7 methyl branches) = 3 H+ + (S)-Methylmalonyl-CoA + 2 Nicotinamide adenine dinucleotide phosphate - reduced + Hexa-methyl octacosanoate
- ModelSEED: 2 NADPH + 3 H+ + D-methylmalonyl-CoA + hexa-methyl octacosanoate = H2O + 2 NADP + CoA + CO2 + hepta-methyl triacontanoic acid (C30:0, plus 7 methyl branches)

Names: fatty acid synthase - hepta-methyl triacontanoic acid; FASm2801

Source identifiers: BiGG FASm2801, ModelSEED rxn10746
MetaNetX MNXR99444
